EC 2.5.1.75, tRNA dimethylallyltransferase (SABIO-RK enzyme)
Other names: dimethylallyl-diphosphate: tRNA dimethylallyltransferase; tRNA prenyltransferase, MiaA, transfer ribonucleate isopentenyltransferase (incorrect); Delta2-isopentenyl pyrophosphate:tRNA-Delta2-isopentenyl transferase (incorrect); Delta2-isopentenyl pyrophosphate:transfer ribonucleic acid Delta2-isopentenyltransferase (incorrect)
Class: Transferases > Transferring alkyl or aryl groups, other than methyl groups > Transferring alkyl or aryl groups, other than methyl groups

Reactions measured:
- tRNA + Isopentenyl diphosphate <-> Diphosphate + tRNA containing 6-isopentenyladenosine
- Reduced glutathione + RX <-> HX + R-S-Glutathione